# LLGL1
Organism: Homo sapiens
Identifier: Q15334
Protein name: Lethal(2) giant larvae protein homolog 1

Regulation collected from pathway and interaction resources:
1. PRKCI (Protein kinase C iota type) activates LLGL1 [HINT, InnateDB, SIGNOR, iPTMnet; PMID 14676191, 24366813, 26496610, 35271311, 12725730]
2. ATM (Serine-protein kinase ATM) acts on LLGL1 [SPIKE; PMID 17525332]
3. FOXP3 (Forkhead box protein P3) regulates transcription of LLGL1 [HTRIdb; PMID 20554955]
4. Phosphorylation at Ser659 by PRKCI [SIGNOR; PMID 12725730]
5. Phosphorylation at Ser663 by PRKCI [PhosphoSite]
6. Binding partners, no direction known: ACD [HPRD, SPIKE; PMID 16169070, 16713569]; DVL1 [SPIKE; PMID 16251968]; GABARAPL1 [SPIKE; PMID 20562859]; MAP1LC3B [SPIKE; PMID 20562859]; PARD6B [HINT, InnateDB; PMID 14676191, 24366813, 26496610, 33961781, 12725730]

Intercellular roles and location: intracellular